A biochemical reaction

## Equation
1-O-Galloyl-beta-D-glucose + 1,2,3,6-Tetrakis-O-galloyl-beta-D-glucose <=> D-Glucose + Pentagalloylglucose

## Compounds
* D-Glucose (C00031, C6H12O6)
* 1-O-Galloyl-beta-D-glucose (C01158, C13H16O10)
* 1,2,3,6-Tetrakis-O-galloyl-beta-D-glucose (C04516, C34H28O22)
* Pentagalloylglucose (C04576, C41H32O26)

## Substrate-product pairs
* D-Glucose / 1-O-Galloyl-beta-D-glucose (RC00055)
* 1,2,3,6-Tetrakis-O-galloyl-beta-D-glucose / Pentagalloylglucose (RC00055)

## Pathways
* Biosynthesis of various plant secondary metabolites (map00999)

The reaction described above: 1-O-galloyl-beta-D-glucose:1,2,3,6-tetrakis-O-galloyl-beta-D-glucose 4-O-galloyltransferase
KEGG reaction R04498

## Enzymes
* beta-glucogallin---tetrakisgalloylglucose O-galloyltransferase (EC 2.3.1.143)

## Cross-references
* RHEA: 19112
